Amphibian Venoms
Gallus gallus, Comparative Toxicogenomics Database, MeSH D000664

Amphibian Venoms results in decreased activity of protein:
- ACHE (PMID 29174112)

Effects on cell and tissue processes:
- [Amphibian Venoms affects regulation of skeletal muscle contraction by neural stimulation via neuromuscular junction] which results in increased negative regulation of striated muscle contraction, in Neck Muscles (PMID 29174112)
- Amphibian Venoms inhibits the reaction [[Curare affects regulation of skeletal muscle contraction by neural stimulation via neuromuscular junction] which results in increased negative regulation of striated muscle contraction], in Neck Muscles (PMID 29174112)
- [Amphibian Venoms affects regulation of the force of skeletal muscle contraction] which results in increased positive regulation of striated muscle contraction, in Neck Muscles (PMID 29174112)
- Amphibian Venoms affects regulation of skeletal muscle contraction by neural stimulation via neuromuscular junction, in Neck Muscles (PMID 29174112)
- Amphibian Venoms inhibits the reaction [Curare affects regulation of skeletal muscle contraction by neural stimulation via neuromuscular junction], in Neck Muscles (PMID 29174112)
- Amphibian Venoms affects regulation of the force of skeletal muscle contraction, in Neck Muscles (PMID 29174112)
